Curated chemical-gene interactions, Comparative Toxicogenomics Database
Organism: Pelophylax nigromaculatus

Effects on cell and tissue processes:
- the compound results in decreased positive regulation of neuronal action potential, in Sciatic Nerve (PMID 26038703)

Compound: rose-oxide (MeSH C581370)
